3-oxo-behenoyl-CoA (cpd22630) in ModelSEED biochemistry

formula C43H72N7O18P3S, charge -4, mass 1103.0; SMILES CCCCCCCCCCCCCCCCCCCC(=O)CC(=O)SCCNC(=O)CCNC(=O)[C@H](O)C(C)(C)COP(=O)([O-])OP(=O)([O-])OC[C@H]1O[C@@H](n2cnc3c(N)ncnc32)[C@H](O)[C@@H]1OP(=O)([O-])[O-]; InChIKey RKCOGGUHKPTOQJ-GNSUAQHMSA-J

Synonyms: 3'-phosphonatoadenosine 5'-{3-[(3R)-3-hydroxy-2,2-dimethyl-4-oxo-4-{[3-({2-[(3-oxodocosanoyl)sulfanyl]ethyl}amino)-3-oxopropyl]amino}butyl] diphosphate}; 3-ketodocosanoyl-CoA(4-); 3-ketodocosanoyl-coenzyme A(4-); 3-oxo-docosanoyl-CoA; 3-oxobehenoyl-CoA; 3-oxodocosanoyl-CoA; 3-oxodocosanoyl-coenzyme A(4-)

MetaCyc CPD-10283; ChEBI 71451

Formed in:
- NADP + (3R)-3-hydroxy-behenoyl-CoA <=> NADPH + H+ + 3-oxo-behenoyl-CoA (rxn23531, EC 1.1.1.-)
- H+ + Malonyl-CoA + Icosanoyl-CoA <=> CoA + CO2 + 3-oxo-behenoyl-CoA (rxn23554, EC 2.3.1.-, 2.3.1.199)
- NADP + 3-hydroxydocosanoyl-CoA <=> NADPH + H+ + 3-oxo-behenoyl-CoA (rxn50377)